CTSG: innate immunity interactions
Curated in InnateDB. Organism: Homo sapiens.

CTSG cleaves EDN1 (protein cleavage; CTSG as enzyme, EDN1 as enzyme). protease assay, PMID 9257865
CTSG cleaves IL33 (protein cleavage; IL33 as enzyme target, CTSG as enzyme). detection by mass spectrometry, PMID 22307629